One subsystem of Bordbar2011_TissueSpecific-Adipocyte_MetabolicNetwork (BioModels MODEL1111070000), a genome-scale metabolic model of Homo sapiens: 1 reaction and 1 gene.

1. UMP kinase, EC 2.7.4.14, 2.7.4.22, 2.7.4.4
   ATP + UMP <=> ADP + UDP  (cytoplasm)
   Genes: NM_016308.1

Subsystem: Nucleotides